Relations of Homo sapiens CACNG4 in HumanCyc, through Pathway Commons
These relations were computed from reaction records, so a cited paper may support only one of the underlying steps.

CACNG4 catalyses a step that follows the step catalysed by SLC24A1 [PMID 1309948, 2457808, 2844759, 5961668, 6218823, 8107964 and 56 more]; SLC8A3 [PMID 1309948, 1374913, 2457808, 2844759, 5961668, 6218823 and 54 more].
CACNG4 catalyses a step that precedes the step catalysed by SLC24A1 [PMID 1309948, 2457808, 2844759, 5961668, 6218823, 8107964 and 56 more]; SLC8A3 [PMID 1309948, 1374913, 2457808, 2844759, 5961668, 6218823 and 54 more].
CACNG4 controls transport of the chemical calcium(2+) [PMID 1309948, 2457808, 2844759, 5961668, 6218823, 8107964 and 49 more].